2-Deoxystreptidine
KEGG compound C02628
Also called: N,N'-Bis(aminoiminomethyl)-2-deoxy-streptamine

Properties
  Formula: C8H18N6O3
  Exact mass: 246.144
  Mol weight: 246.2669

Cross-references
  PubChem: 5609
  ChEBI: 28248
  NIKKAJI: J1.483.155J
